Other reactions (part 3 of 36)

ModelSEED model template for human. Each reaction is followed by the functional roles that bring it into a model.

H2O + 1,2-diisohexadecanoyl-sn-glycerol 3-phosphate <=> Phosphate + H+ + 1,2-Diisohexadecanoyl-sn-glycerol (rxn10243; gapfilling)
UDP-glucose + Diglucosyl-1,2 dipalmitoylglycerol <=> UDP + H+ + Triglucosyl-1,2 dipalmitoylglycerol (rxn10244; gapfilling)
UDP-glucose + Diglucosyl-1,2 dimyristoylglycerol <=> UDP + H+ + Triglucosyl-1,2 dimyristoylglycerol (rxn10245; gapfilling)
UDP-glucose + Diglucosyl-1,2 distearoylglycerol <=> UDP + H+ + Triglucosyl-1,2 distearoylglycerol (rxn10246; gapfilling)
UDP-glucose + Diglucosyl-1,2 diisoheptadecanoylglycerol <=> UDP + H+ + Triglucosyl-1,2 diisoheptadecanoylglycerol (rxn10247; gapfilling)
UDP-glucose + Diglucosyl-1,2 dianteisoheptadecanoylglycerol <=> UDP + H+ + Triglucosyl-1,2 dianteisoheptadecanoylglycerol (rxn10248; gapfilling)
UDP-glucose + Diglucosyl-1,2 diisotetradecanoylglycerol <=> UDP + H+ + Triglucosyl-1,2 diisotetradecanoylglycerol (rxn10249; gapfilling)
UDP-glucose + Diglucosyl-1,2 diisopentadecanoylglycerol <=> UDP + H+ + Triglucosyl-1,2 diisopentadecanoylglycerol (rxn10250; gapfilling)
UDP-glucose + Diglucosyl-1,2 dianteisopentadecanoylglycerol <=> UDP + H+ + Triglucosyl-1,2 dianteisopentadecanoylglycerol (rxn10251; gapfilling)
UDP-glucose + Diglucosyl-1,2 diisohexadecanoylglycerol <=> UDP + H+ + Triglucosyl-1,2 diisohexadecanoylglycerol (rxn10252; gapfilling)
ATP + CoA + H+ + fa1 <=> PPi + AMP + Iso-C14:0 CoA (rxn10404; gapfilling)
ATP + CoA + H+ + fa4 <=> PPi + AMP + Anteiso-C15:0 CoA (rxn10405; gapfilling)
ATP + CoA + H+ + fa3 <=> PPi + AMP + Iso-C15:0 CoA (rxn10406; gapfilling)
ATP + CoA + H+ + fa6 <=> PPi + AMP + Iso-C16:0 CoA (rxn10407; gapfilling)
ATP + CoA + H+ + fa12 <=> PPi + AMP + Anteiso-C17:0 CoA (rxn10408; gapfilling)
ATP + CoA + H+ + fa11 <=> PPi + AMP + Iso-C17:0 CoA (rxn10409; gapfilling)
4-ketofructose 1,6-bisphosphate <=> Phosphate + 4,5-diketo-6-deoxyfructose 1-phosphate (rxn10422; gapfilling)
H2O + N-Acetyl-D-glucosaminyl archaetidylinositol <=> Acetate + glucosaminyl archaetidyl-myo-inositol (rxn10431; gapfilling)
NAD + (S)-2-Hydroxyglutarate <=> NADH + 2-Oxoglutarate + H+ (rxn10432; conditional)
  requires: phosphoglycerate dehydrogenase (EC 1.1.1.95)
ATP + 1-Aminopropan-2-ol <=> ADP + H+ + (R)-1-Aminopropan-2-yl phosphate (rxn10439; gapfilling)
8 NADPH + 8 H+ + 2,3-di-O-geranyl-sn-glycero-1-phospho-myo-inositol <=> 8 NADP + 2,3-O-phytanyl-sn-glycero-1-phospho-myo-inositol (rxn10442; gapfilling)
8 NADPH + 8 H+ + 2,3-di-O-geranylgeranyl-sn-glyceroserine <=> 8 NADP + 2,3-O-phytanyl-sn-glycero-1-phosphoserine (rxn10444; gapfilling)
H2O + NAD + 3,7-dideoxy-D-threo-hepto-2-amino-6-ulosonate <=> NADH + NH3 + H+ + 3,7-dideoxy-D-threo-hepto-2,6-diulosonate (rxn10501; gapfilling)
NADH + 2 H+ + coenzyme F390 precursor 1 <=> NAD + coenzyme F430 precursor 2 (rxn10509; gapfilling)
ATP + 7,8-dihydropterin-6-ylmethyl-1-(4-aminophenyl)-1-deoxy-5-[1-A-D-ribofuranosyl 5'-phosphate]-D-ribitol <=> ADP + 7,8-dihydropterin-6-ylmethyl-1-(4-aminophenyl)-1-deoxy-5-[1-A-D-ribofuranosyl 5'-diphosphate]-D-ribitol (rxn10547; gapfilling)
S-Adenosyl-L-methionine + didemethylated 7,8-dihydromethanopterin <=> S-Adenosyl-homocysteine + H+ + monomethylated 7,8-dihydromethanoterin (rxn10550; gapfilling)
7 NADPH + 7 H+ + 2-O-(3'hydroxy)geranyl-3-O-geranyl-sn-glycero-1-phospho-myo-inositol <=> 7 NADP + 2-O-(3'-hydroxyl)phytanyl-3-O-phytanyl-sn-glycero-1-phospho-myo-inositol (rxn10555; gapfilling)
7 NADPH + 7 H+ + 2-O-(3'-hydroxy)geranyl-3-O-geranyl-sn-glyceroserine <=> 7 NADP + 2-O-(3'-hydroxy)phytanyl-3-O-phytanyl-sn-glycero-l-phosphoserine (rxn10556; gapfilling)
H2O + L-sulfolactyl phosphate <=> Phosphate + L-sulfolactate (rxn10592; gapfilling)
H2O + N1-(5-Phospho-alpha-D-ribosyl)-5-hydroxybenzimidazole <=> Phosphate + N1-(alpha-D-ribosyl)-5-hydroxybenzimidazole (rxn10597; gapfilling)
Co2+ + Precorrin 2 <=> 5 H+ + Cobalt-precorrin 2 (rxn10600; gapfilling)
NAD + (-)threo-iso(homo)2citrate <=> NADH + CO2 + 2-oxoheptanedioic acid (rxn10610; gapfilling)
NAD + (-)threo-iso(homo)3citrate <=> NADH + CO2 + 2-oxooctanedioic acid (rxn10611; gapfilling)
NAD + Precorrin 2 <=> NADH + 2 H+ + sirohydrochlorin 2 (rxn10621; gapfilling)
5-phosphoarabinose pyrophosphate <=> 2 H+ + PRPP (rxn10693; gapfilling)
2 NADPH + 3 H+ + D-methylmalonyl-CoA + penta-methyl hexacosanoate <=> H2O + 2 NADP + CoA + CO2 + hexa-methyl octacosanoate (rxn10702; gapfilling)
ATP + CoA + H+ + phenol palmitic acid <=> PPi + AMP + phenol palmitic coenzyme A (rxn10709; gapfilling)
2 NADPH + 3 H+ + D-methylmalonyl-CoA + methyl arachidic acid <=> H2O + 2 NADP + CoA + CO2 + di-methyl behenic acid (rxn10722; gapfilling)
10 NADPH + 14 H+ + 2 Malonyl-CoA + 2 D-methylmalonyl-CoA + eicosanoyl-ACP <=> 5 H2O + 10 NADP + 4 CoA + 2 CO2 + phthiocerol precursor bound ACP (rxn10723; gapfilling)
2 NADPH + 3 H+ + D-methylmalonyl-CoA + tri-methyl hexacosanoate <=> H2O + 2 NADP + CoA + CO2 + tetra-methyl octacosanoate (rxn10738; gapfilling)
2 NADPH + 3 H+ + D-methylmalonyl-CoA + tetra-methyl hexacosanoate <=> H2O + 2 NADP + CoA + CO2 + penta-methyl octacosanoate (rxn10755; gapfilling)
ATP + CoA + Formate <=> PPi + AMP + Formyl-CoA (rxn10804; gapfilling)
Maltoheptaose <=> maltooligosyltrehalose (rxn10815; gapfilling)
2 O2 + phthiocol (reduced) <=> 3 H+ + 2 O2- + phthiocol (oxidized) (rxn10843; gapfilling)
2 NADH + 3 H+ + 1-4-Dihydroxy-2-naphthoate <=> 2 H2O + 2 NAD + Menadione (rxn10844; gapfilling)
S-Adenosyl-L-methionine + 2-Demethylmenaquinone6 <=> S-Adenosyl-homocysteine + H+ + Menaquinone6 (rxn10845; gapfilling)
NAD + phthiocol (reduced) <=> NADH + 2 H+ + phthiocol (oxidized) (rxn10847; gapfilling)
2 NADPH + 3 H+ + 1-4-Dihydroxy-2-naphthoate <=> 2 H2O + 2 NADP + Menadione (rxn10848; gapfilling)
NADP + phthiocol (reduced) <=> NADPH + 2 H+ + phthiocol (oxidized) (rxn10850; gapfilling)
H2O + NADP + Octopine <=> NADPH + Pyruvate + L-Arginine + H+ (rxn10869; gapfilling)
(nothing) <=> (nothing) (rxn11291; gapfilling)
H2O + Xylobiose <=> 2 Xylose (rxn11293; gapfilling)
H2O + M_Crotonyl_Coa <=> M_3_Hydroxybutyryl_CoA (rxn11380; gapfilling)
H2O + cDPG <=> 2 H+ + DPG (rxn11411; gapfilling)
S-Adenosyl-L-methionine + tRNA uridine <=> S-Adenosyl-homocysteine + tRNA containing thymine (rxn11547; gapfilling)
S-Adenosyl-L-methionine + tRNA guanine <=> S-Adenosyl-homocysteine + H+ + tRNA containing N1-methylguanine (rxn11548; conditional)
S-Adenosyl-L-methionine + tRNA guanine <=> S-Adenosyl-homocysteine + H+ + tRNA containing N2-methylguanine (rxn11549; conditional)
S-Adenosyl-L-methionine + tRNA guanine <=> S-Adenosyl-homocysteine + tRNA containing N7-methylguanine (rxn11550; conditional)
H2O + Dolichyl phosphate D-mannose <=> H+ + D-Mannose + Dolichyl phosphate (rxn11553; conditional)
S-Adenosyl-L-methionine + tRNA guanine <=> S-Adenosyl-homocysteine + H+ + tRNA containing 2'-O-methylguanosine (rxn11564; conditional)
NAD + D-Apiitol <=> NADH + H+ + D-Apiose (rxn11570; conditional)
  requires: apiose 1-reductase (EC 1.1.1.114)
H2O + Aryl dialkyl phosphate <=> H+ + Phenol + Dialkyl phosphate (rxn11584; conditional)
Protein serine + Dolichyl phosphate D-mannose <=> H+ + Dolichyl phosphate + O-D-Mannosylprotein (rxn11590; conditional)
  requires: dolichyl-phosphate-mannose-protein mannosyltransferase (EC 2.4.1.109)
S-Adenosyl-L-methionine + N-Benzoyl-4-hydroxyanthranilate <=> S-Adenosyl-homocysteine + H+ + N-Benzoyl-4-methoxyanthranilate (rxn11606; gapfilling)
H2O2 + 1,2-Bis(3,4-dimethoxyphenyl)propane-1,3-diol <=> H2O + Veratraldehyde + 1-(3,4-Dimethoxyphenyl)ethane-1,2-diol (rxn11608; conditional)
  requires: lignin peroxidase (EC 1.11.1.14)
NADPH + O2 + H+ + 5-Cholestene <=> H2O + NADP + 5,6alpha-Epoxy-5alpha-cholestane (rxn11621; conditional)
NAD + 4-(Phosphonooxy)-threonine <=> NADH + CO2 + 3-Amino-2-oxopropyl phosphate (rxn11663; conditional)
  requires: 4-hydroxythreonine-4-phosphate dehydrogenase (EC 1.1.1.262)
NADPH + O2 + 2 H+ + N-Hydroxy-L-tyrosine <=> 2 H2O + NADP + CO2 + (Z)-4-Hydroxyphenylacetaldehyde-oxime (rxn11673; conditional)
3 O2 + 6-(2-Amino-2-carboxyethyl)-7,8-dioxo-1,2,3,4,7,8-hexahydroquinoline- 2,4-dicarboxylate <=> 2 H2O + 2 H2O2 + H+ + Pyrroloquinoline-quinone (rxn11680; conditional)
NADP + 1,5-Anhydro-D-mannitol <=> NADPH + H+ + 1,5-Anhydro-D-fructose (rxn11728; conditional)
  requires: 1,5-anhydro-D-fructose reductase (1,5-anhydro-D-mannitol-forming) (EC 1.1.1.292)
D-Allothreonine <=> Glycine + Acetaldehyde (rxn11730; conditional)
NAD + 2-Hydroxyglutarate <=> NADH + 2-Oxoglutarate + H+ (rxn11732; conditional)
  requires: phosphoglycerate dehydrogenase (EC 1.1.1.95)
2 NADP + Tetrahydrobiopterin <=> 2 NADPH + 2 H+ + 6-Pyruvoyltetrahydropterin (rxn11742; conditional)
  requires: sepiapterin reductase (EC 1.1.1.153)
S-Adenosyl-L-methionine + Mercaptopurine <=> S-Adenosyl-homocysteine + H+ + 6-Methylmercaptopurine (rxn11764; gapfilling)
UDP-glucose + N6-Alkylaminopurine <=> UDP + H+ + N6-Alkylaminopurine-9-beta-D-glucoside (rxn11880; conditional)
S-Adenosyl-L-methionine + tRNA UpsiC <=> S-Adenosyl-homocysteine + H+ + tRNA TpsiC (rxn11951; conditional)
H2O + Glycerol 1,2-cyclic phosphate <=> H+ + DL-Glyceryl 1-phosphate (rxn11961; conditional)
H2O + Plasmenylcholine <=> Carboxylic acid + 1-Alkenylglycerophosphocholine (rxn11977; conditional)
NTP + beta-L-Aldose 1-phosphate <=> PPi + H+ + NDP-hexose (rxn11979; conditional)
H+ + 3-Carbamoyl-2-phenylpropionaldehyde <=> CO2 + NH3 + Atropaldehyde (rxn12036; gapfilling)
S-Adenosyl-L-methionine + Anhalonidine <=> S-Adenosyl-homocysteine + H+ + Anhalonine (rxn12092; conditional)
UDP-glucose + Sinapate <=> UDP + H+ + 4-O-beta-D-Glucosyl-sinapate (rxn12174; conditional)
NAD + D-Gulitol <=> NADH + H+ + L-Fructose (rxn12177; conditional)
  requires: D-iditol 2-dehydrogenase (EC 1.1.1.15)
S-Adenosyl-L-methionine + N-Methylserotonin <=> S-Adenosyl-homocysteine + H+ + Bufotenin (rxn12178; conditional)
  requires: amine N-methyltransferase (EC 2.1.1.49)
O2 + 2 2-Octaprenylphenol <=> 2 2-Octaprenyl-6-hydroxyphenol (rxn12225; gapfilling)
ATP + CoA + H+ + Dihydrocaffeic acid <=> PPi + AMP + 3,4-dihydroxyphenylpropionyl-coa (rxn12227; gapfilling)
H2O + propane nitrile <=> propane amide (rxn12231; gapfilling)
NADH + O2 + H+ + Octane <=> H2O + NAD + 1-Octanol (rxn12233; gapfilling)
H2O + 4-hydroxybenzylacetate <=> Acetate + H+ + 4-Hydroxy-benzylalcohol (rxn12238; gapfilling)
4-hydroxyphenyl-beta-hydroxypropionyl-coa <=> Acetyl-CoA + H+ + p-Hydroxybenzaldehyde (rxn12248; gapfilling)
NAD + 3-Hydroxystearoyl-CoA <=> NADH + H+ + 3-Oxostearoyl-CoA (rxn12277; gapfilling)
0.5 O2 + 2-Nitropropane <=> Nitrite + Acetone (rxn12295; gapfilling)
H2O + ethylsalicylate <=> H+ + Ethanol + SALC (rxn12297; gapfilling)
H2O + ATP + CO2 + AIR <=> ADP + Phosphate + 3 H+ + 5-phosphoribosyl-5-carboxyaminoimidazole (rxn12362; gapfilling)
H+ + cis,cis-Muconate <=> mucolactone (rxn12678; gapfilling)
2 GSH + S-sulfocysteine <=> Sulfite + L-Cysteine + Oxidized glutathione (rxn12682; gapfilling)
4-oxalomesaconate (keto form) <=> 4-Carboxy-2-hydroxyhexa-2,4-dienedioate (rxn12709; gapfilling)
C10:0-Medium-chain length Polyhydroxyalkanoate. + C12:0-Medium-chain length Polyhydroxyalkanoate. + C6:0-Medium-chain length Polyhydroxyalkanoate + C8:0-Medium-chain length Polyhydroxyalkanoate. <=> Medium-chain length Polyhydroxyalkanoate (Total) (rxn12766; gapfilling)
H2O + NAD + m-Tolualdehyde <=> NADH + 2 H+ + m-toluate (rxn12781; gapfilling)
H2O + NAD + p-Tolualdehyde <=> NADH + 2 H+ + Toluate (rxn12782; gapfilling)
H2O + 1-Phosphatidyl-1D-myo-inositol 3,5-bisphosphate <=> Phosphate + 1-Phosphatidyl-1D-myo-inositol 3-phosphate (rxn12947; gapfilling)
UDP-glucose + 1,3-beta-D-Glucan(n-1) <=> UDP + 1,3-beta-Glucan (rxn12948; gapfilling)
H2O + D-Glucosamine1-phosphate <=> NH3 + D-fructose-6-phosphate (rxn13141; gapfilling)
NADPH + O2 + H+ + L-Kynurenine <=> H2O + NADP + 3-Hydroxykynurenine (rxn13171; gapfilling)
0.5 O2 + 3-Hexaprenyl-4-hydroxybenzoate <=> 3-Hexaprenyl-4,5-dihydroxybenzoate (rxn13204; gapfilling)
S-Adenosyl-L-methionine + trans-Aconitate <=> S-Adenosyl-homocysteine + E-3-carboxyl-2-pentenedioate 5-methyl ester (rxn13218; gapfilling)
3 NADH + 3 O2 + 2 H+ + Lanosterol <=> 4 H2O + 3 NAD + Formate + 4,4-dimethylcholesta-8,14,24-trienol (rxn13341; gapfilling)
NADP + Precorrin 2 <=> NADPH + 2 H+ + Sirohydrochlorin (rxn13395; gapfilling)
2 NADH + O2 + 2 H+ <=> 2 H2O + 2 NAD (rxn13771; gapfilling)
H2O + 2-amino-2-deoxyisochorismic acid <=> Pyruvate + trans-2,3-dihydro-3-hydroxyanthranilic acid (rxn13823; gapfilling)
Undecaprenylphosphate + UDP-N-acetyl fucosamine <=> UMP + Fuc2NAc-PP-Undecaprenyl (rxn13833; gapfilling)
CoA + (R)-3-Hydroxydecanoyl-[acyl-carrier protein] <=> (S)-Hydroxydecanoyl-CoA + ACP (rxn13902; gapfilling)
NADPH + H+ + trans,trans-2,3,4,5-tetradehydroacyl-CoA (C8) <=> NADP + Trans-2,3-didehydroacyl-CoA (C8) (rxn13909; gapfilling)
UDP-N-acetyl-D-mannosamine (2NAc3N) acid <=> UDP-N-acetyl-D-mannosamine (2NAc(CH3C=NH)) acid (rxn13926; gapfilling)
2 Melitose <=> Sucrose + 3F-alpha-D-Galactosylraffinose (rxn13958; conditional)
H2O + S-Alkyl-thiohydroximate <=> NH3 + Pyruvate + Thiohydroximate (rxn13991; gapfilling)
(nothing) <=> (nothing) (rxn14003; conditional)
(nothing) <=> (nothing) (rxn14003; gapfilling)
(nothing) <=> (nothing) (rxn14003; gapfilling)
(nothing) <=> (nothing) (rxn14003; gapfilling)
(nothing) <=> (nothing) (rxn14003; gapfilling)
(nothing) <=> (nothing) (rxn14003; gapfilling)
(nothing) <=> (nothing) (rxn14003; gapfilling)
(nothing) <=> (nothing) (rxn14003; gapfilling)
NADP + 7alpha,12alpha-Dihydroxy-5beta-cholestan-3-one <=> NADPH + H+ + 4-Cholesten-7alpha,12alpha-diol-3-one (rxn14092; gapfilling)
NADPH + H+ + Dihydrogeranylgeranyl diphosphate <=> NADP + Tetrahydrogeranylgeranyl diphosphate (rxn14094; conditional)
NAD + Aromatic primary alcohol <=> NADH + H+ + Aromatic aldehyde (rxn14095; gapfilling)
NH3 + beta-Alanine <=> 2 H2O + 3-Aminopropiononitrile (rxn14106; gapfilling)
2-Alkylmalic acid <=> 3-Alkylmalic acid (rxn14137; conditional)
O2 + 8'-apo-beta-Carotenol <=> 14'-apo-beta-Carotenal + 7-Hydroxy-6-methylhepta-3,5-dienal (rxn14139; conditional)
NADP + D-Threitol <=> NADPH + H+ + D-Erythrulose (rxn14150; conditional)
  requires: erythrulose reductase (EC 1.1.1.162)
NADPH + O2 + H+ + Flavaprenin <=> H2O + NADP + Leachianone G (rxn14186; conditional)
NADPH + 2 H+ + Quinidinone <=> NADP + Quinidine (rxn14213; gapfilling)
ATP + 2-Deoxy-D-ribosyl-base <=> ADP + H+ + Deoxynucleoside 5'-phosphate (rxn14218; gapfilling)
H2O + beta-D-Mannoside <=> D-Mannose + ROH (rxn14256; conditional)
  requires: beta-mannosidase (EC 3.2.1.25)
NAD + Menth-8-en-2-ol <=> NADH + H+ + Menth-8-en-2-one (rxn14267; conditional)
  requires: dihydrocarveol dehydrogenase (EC 1.1.1.296)
2 NADPH + O2 + 3 H+ + 2-Nitrophenol <=> H2O + 2 NADP + Nitrite + Catechol (rxn14269; conditional)
NADP + Aromatic primary alcohol <=> NADPH + H+ + Aromatic aldehyde (rxn14280; gapfilling)
PPi + 2,4-Dioxotetrahydropyrimidine D-ribonucleotide <=> PRPP + Hydrouracil (rxn14288; gapfilling)
H2O + N-Acetylmuramoyl-Ala <=> L-Alanine + N-Acetylmuramate (rxn14346; gapfilling)
NAD + Menth-8-ene-1,2-diol <=> NADH + H+ + 1-Hydroxymenth-8-en-2-one (rxn14363; conditional)
  requires: limonene-1,2-diol dehydrogenase (EC 1.1.1.297)
O2 + R-CHOH-R' <=> H2O2 + R-CO-R' (rxn14369; gapfilling)
NADP + 5beta-Pregnane-11beta,21-diol-3,20-dione <=> NADPH + H+ + Corticosterone (rxn14379; conditional)
NAD + R-CHOH-R' <=> NADH + H+ + R-CO-R' (rxn14386; gapfilling)
ATP + H+ + NMP <=> ADP + NDP (rxn14391; gapfilling)
H2O + 7-Isopropyl-4-methyloxepan-2-one <=> H+ + 6-Hydroxy-3,7-dimethyloctanoate (rxn14397; conditional)
NADPH + 2 H+ + Cinchoninone <=> NADP + Cinchonidine (rxn14398; gapfilling)
H2O + N-Acyl-L-homoserine lactone <=> H+ + N-Acyl-L-homoserine (rxn14399; conditional)
H2O + (Phosphate)n <=> 2 Oligophosphate (rxn15000; gapfilling)
(S)-Benzoin <=> 2 Benzaldehyde (rxn15008; gapfilling)
(R)-Benzoin <=> 2 Benzaldehyde (rxn15009; gapfilling)
L-Arginyl-protein => L-Arginyl-tRNA (rxn15016; gapfilling)
S-Adenosyl-L-methionine <=> 5-Methylthioadenosine + L-Homoserine lactone (rxn15017; gapfilling)
H2O + H+ + L-2,3-Diaminopropionate => 2 NH3 + Pyruvate (rxn15019; gapfilling)
(S,S)-Tartaric acid => H2O + Oxaloacetate (rxn15040; gapfilling)
Deoxynucleoside triphosphate <=> PPi + DNA (rxn15041; gapfilling)
PPi + AMP + DNA => ATP + DNA 5'-phosphate (rxn15042; gapfilling)
AMP + Nicotinamide ribonucleotide + DNA => NAD + DNA 5'-phosphate (rxn15043; gapfilling)
H2O + D-Glucose 6-sulfate => Sulfate + H+ + alpha-D-Glucose (rxn15050; gapfilling)
Phosphate + Laminariaceae => Glucose-1-phosphate + beta-D-Glucose (rxn15100; gapfilling)
Phosphate + Laminariaceae => Glucose-1-phosphate + alpha-D-Glucose (rxn15101; gapfilling)
H2O + N4-(Acetyl-beta-D-glucosaminyl)asparagine <=> L-Asparagine + N-Acetyl-beta-D-glucosamine (rxn15163; gapfilling)
H2O + Dolichyl phosphate D-mannose => H+ + Dolichyl phosphate + alpha-D-Mannose (rxn15177; gapfilling)
H2O + Dolichyl phosphate D-mannose => H+ + beta-D-Mannose + Dolichyl phosphate (rxn15178; gapfilling)
ATP + alpha-Cellobiose => ADP + H+ + cellobiose 6-phoshate (rxn15195; gapfilling)
ATP + beta-Cellobiose => ADP + H+ + cellobiose 6-phoshate (rxn15196; gapfilling)
O2 + alpha-Cellobiose => H2O2 + Cellobiose-1,5-lactone (rxn15197; gapfilling)
O2 + beta-Cellobiose => H2O2 + Cellobiose-1,5-lactone (rxn15198; gapfilling)
alpha-Cellobiose <=> D-Glucosyl-D-mannose (rxn15205; gapfilling)
beta-Cellobiose <=> D-Glucosyl-D-mannose (rxn15206; gapfilling)
H2O + alpha-D-Glucuronoside => Alcohol + beta-D-Glucuronic acid (rxn15211; gapfilling)
H2O + D-Glucurono-6,2-lactone => H+ + beta-D-Glucuronic acid (rxn15215; gapfilling)
H2O + beta-L-Arabinoside => Alcohol + beta-L-Arabinose (rxn15242; gapfilling)
H2O + beta-L-Arabinoside => Alcohol + alpha-L-Arabinose (rxn15243; gapfilling)
H2O + N-Acetyl-O-acetylneuraminate <=> Acetate + H+ + N-Acetyl-alpha-neuraminate (rxn15264; gapfilling)
H2O + N-Acetyl-O-acetylneuraminate <=> Acetate + H+ + N-Acetyl-beta-neuraminate (rxn15265; gapfilling)
H2O + D-Galacturonolactone => H+ + galacturonate (rxn15294; gapfilling)
H2O + Pyrimidine 5'-nucleotide => H+ + Pyrimidine + alpha-D-Ribose 5-phosphate (rxn15312; gapfilling)
H2O + N-D-Ribosylpyrimidine => H+ + Pyrimidine + beta-D-Ribofuranose (rxn15313; gapfilling)
NAD + (S)-Propane-1,2-diol <=> NADH + H+ + L-Lactaldehyde (rxn15317; gapfilling)
H2O + Nebularine <=> Purine + beta-D-Ribofuranose (rxn15319; gapfilling)
NADP + (S)-Propane-1,2-diol <=> NADPH + H+ + L-Lactaldehyde (rxn15345; gapfilling)
H2O + (Phosphate)n <=> Phosphate (rxn15388; gapfilling)
(-)-Sympatol => Methanamine + 4-Hydroxyphenylacetaldehyde (rxn15403; gapfilling)
ATP + beta-D-Sedoheptulose => ADP + H+ + Sedoheptulose 1-phosphate (rxn15430; gapfilling)
H2O + 1-Methyladenosine <=> 1-Methyladenine + beta-D-Ribofuranose (rxn15433; gapfilling)
H2O + Glycoprotein N-acetyl-D-glucosaminyl-phospho-D-mannose => H+ + N-Acetyl-beta-D-glucosamine + Glycoprotein phospho-D-mannose (rxn15458; gapfilling)
NADP + (R)-2,3-Dihydroxy-3-methylbutanoate <=> NADPH + H+ + (S)-2-Acetolactate (rxn15466; gapfilling)
H2O + Protein alpha-D-glucosyl-1,2-beta-D-galactosyl-L-hydroxylysine => beta-D-Glucose + Protein beta-D-galactosyl-L-hydroxylysine (rxn15473; gapfilling)
H2O + Protein alpha-D-glucosyl-1,2-beta-D-galactosyl-L-hydroxylysine => Protein beta-D-galactosyl-L-hydroxylysine + alpha-D-Glucose (rxn15474; gapfilling)
H2O + 3-D-Glucuronosyl-N2,6-disulfo-beta-D-glucosamine => N2,6-Disulfo-D-glucosamine + beta-D-Glucuronic acid (rxn15475; gapfilling)
H2O + CPD-19631 => beta D-Galactose + GA2 (rxn15513; gapfilling)
H2O + CPD-19631 => alpha-D-Galactose + GA2 (rxn15514; gapfilling)
H2O + Lacto-N-tetraose => beta-Lactose + Lacto-N-biose (rxn15525; gapfilling)
ATP + Calmodulin + Ubiquitin <=> PPi + AMP + (Ubiquitin)n-calmodulin (rxn15531; gapfilling)
H+ + L-methylmalonyl-CoA => CO2 + Propionyl-CoA (rxn15539; gapfilling)
H2O + Ethylenzene <=> 2 H+ + (S)-1-Phenylethanol (rxn15540; gapfilling)
UDP-glucose <=> UDP + Cellulose (rxn15557; gapfilling)
UDP-glucose <=> UDP + 1,3-alpha-D-Glucan (rxn15561; gapfilling)
UDP-glucose <=> UDP + Amylose (rxn15564; gapfilling)
H2O + Amidines <=> NH3 + 2 Amide (rxn15589; gapfilling)
H2O + Cyclomaltodextrin <=> Amylose (rxn15592; gapfilling)
Phosphate + 2-alpha-D-Glucosyl-D-glucose => beta-D-Glucose + beta-D-Glucose 1-phosphate (rxn15664; gapfilling)
Phosphate + 2-alpha-D-Glucosyl-D-glucose => beta-D-Glucose 1-phosphate + alpha-D-Glucose (rxn15665; gapfilling)
NADPH + O2 + H+ + 4-Dimethylallylglycinol <=> 2 H2O + NADP + C15601 (rxn15673; gapfilling)
1-Methylpyrrolinium => (-)-Hygrine (rxn15734; gapfilling)
Elaeagnine => Tryptamine (rxn15739; gapfilling)
Corynantheal <=> 3 H+ + Cinchonidinone (rxn15747; gapfilling)
Futalosine => Chorismate (rxn15753; gapfilling)
dTDP 1-ester with (6S)-5,6-dihydro-4-hydroxy-6-methyl-5-oxo-2H-pyran <=> dTDP-3,4-dioxo-2,6-dideoxy-L-glucose (rxn15756; gapfilling)
H2O + beta-D-Mannoside => ROH + alpha-D-Mannose (rxn15766; gapfilling)
H2O + beta-D-Mannoside => beta-D-Mannose + ROH (rxn15767; gapfilling)
ATP + N-Acetyl-D-hexosamine => ADP + H+ + N-Acetyl-alpha-D-glucosamine 1-phosphate (rxn15880; gapfilling)
H2O + Pheophorbide a <=> H+ + Methanol + C-132-Carboxypyropheophorbide a (rxn15884; gapfilling)
H2O + O2 + N8-Acetylspermidine => H2O2 + 1,3-Propanediamine + N4-Acetylaminobutanal (rxn15945; gapfilling)
CoM + HTP => 2 H+ + CoM-S-S-CoB (rxn15959; gapfilling)
Formate => CO2 + H+ (rxn15960; gapfilling)
2-Oxo-4-hydroxy-5-aminovalerate => NH3 + 2,5-Dioxopentanoate (rxn16113; gapfilling)
H+ + (S)-Hydroxynitrile <=> HCN + RCHO (rxn16200; gapfilling)
Landomycin E => Landomycin J (rxn16201; gapfilling)
NAD + ACP + Long-chain aldehyde <=> NADH + H+ + Acyl-[acyl-carrier protein] (rxn16326; gapfilling)
NADP + ACP + Long-chain aldehyde <=> NADPH + H+ + Acyl-[acyl-carrier protein] (rxn16327; gapfilling)
H2O + O2 + Saccharopine => L-Glutamate + H2O2 + Allysine (rxn16337; gapfilling)
H+ + Carboxybiotinyl-[protein] => CO2 + Biotinyl-[protein] (rxn16351; gapfilling)
H2O + Ciratin => Hesperetin + Rutinose (rxn16376; gapfilling)
H2O + Angiotonin <=> L-Phenylalanine + Angiotensin (1-7) (rxn16377; gapfilling)
H2O + Anandamide <=> Aminoethanol + Arachidonate (rxn16378; gapfilling)
H2O + Oleamide => NH3 + Oleate (rxn16379; gapfilling)
H2O + CDPcholine => CMP + 2 H+ + Phosphocholine (rxn16380; gapfilling)
NAD + D-Arabinitol 1-phosphate <=> NADH + H+ + D-Xylulose5-phosphate (rxn16386; gapfilling)
NADP + Germacra-1(10),4,11(13)-trien-12-ol <=> NADPH + H+ + Germacra-1(10),4,11(13)-trien-12-al (rxn16388; gapfilling)
H2O + NADP + 3,4-Didehydroadipyl-CoA semialdehyde <=> NADPH + 2 H+ + 3,4-Didehydroadipyl-CoA (rxn16398; gapfilling)
2 H2O + 2,3-Dihydro-2,3-dihydroxybenzoyl-CoA <=> Formate + H+ + 3,4-Didehydroadipyl-CoA semialdehyde (rxn16400; gapfilling)
NAD + 2 Glutathione amide <=> NADH + H+ + Glutathione amide disulfide (rxn16405; gapfilling)
H2O2 + 2 Glutathione amide => 2 H2O + Glutathione amide disulfide (rxn16407; gapfilling)
H2O + 4'-O-Demethylrebeccamycin <=> beta-D-Glucose + Dichloroarcyriaflavin A (rxn16412; gapfilling)
S-Adenosyl-L-methionine + 4'-O-Demethylrebeccamycin <=> S-Adenosyl-homocysteine + H+ + Rebeccamycin (rxn16413; gapfilling)
O2 + Dinoflagellate luciferin => H2O + hn + Oxidized dinoflagellate luciferin (rxn16415; gapfilling)
NADH + O2 + H+ + Pyrrole-2-carboxylate => H2O + NAD + 5-Hydroxypyrrole-2-carboxylate (rxn16429; gapfilling)
ATP + CoA + 3-Hydroxybenzoate => PPi + AMP + 3-Hydroxybenzoyl-CoA (rxn16432; gapfilling)
O2 + all-trans-8'-Apo-beta-carotenal => Retinal + (2E,4E,6E)-2,6-Dimethylocta-2,4,6-trienedial (rxn16443; gapfilling)
NADPH + O2 + H+ + Pratensein => 2 H2O + NADP + 5-Hydroxypseudobaptigenin (rxn16444; gapfilling)
2 S-Adenosyl-L-methionine + Tricetin <=> 2 S-Adenosyl-homocysteine + 2 H+ + Tricin (rxn16453; gapfilling)
S-Adenosyl-L-methionine + Tricetin <=> S-Adenosyl-homocysteine + H+ + 3'-O-Methyltricetin (rxn16454; gapfilling)
Phosphate + beta-D-Galactosyl-(1->4)-L-rhamnose => D-Galactose 1-phosphate + L-Rhamnose (rxn16474; gapfilling)
Phosphate + beta-D-Galactosyl-(1->4)-L-rhamnose => D-Galactose 1-phosphate + beta-L-Rhamnose (rxn16475; gapfilling)
Phosphate + beta-D-Galactosyl-(1->4)-L-rhamnose => D-Galactose 1-phosphate + alpha-L-Rhamnose (rxn16476; gapfilling)
H2O + Fluoroacetyl-CoA => CoA + H+ + HFA (rxn16487; gapfilling)
H2O + 1,2-Diacyl-sn-glycerol 3-diphosphate => Phosphate + 2 H+ + 1,2-diacyl-sn-glycerol 3-phosphate (rxn16488; gapfilling)
H2O + H+ + N-Acyl-L-homoserine lactone => Carboxylic acid + L-Homoserine lactone (rxn16489; gapfilling)
H2O + (R)-Piperazine-2-carboxamide => NH3 + (R)-Piperazine-2-carboxylic acid (rxn16490; gapfilling)
H2O + beta-Alaninamide => NH3 + beta-Alanine (rxn16491; gapfilling)
H2O + (S)-Piperazine-2-carboxamide => NH3 + (S)-Piperazine-2-carboxylic acid (rxn16492; gapfilling)
H2O + L-Prolinamide => NH3 + L-Proline (rxn16493; gapfilling)
H2O + 1-O-[2-(Acetylamino)-2-deoxy-alpha-D-glucopyranosyl]-D-myo-Inositol <=> Acetate + H+ + 1-O-(2-Amino-2-deoxy-alpha-D-glucopyranosyl)-1D-myo-inositol (rxn16494; gapfilling)
streptothricin F acid => H2O + Streptothricin F (rxn16500; gapfilling)
H2O + H+ + 5-Nitroanthranilate <=> NH3 + 5-Nitrosalicylate (rxn16504; gapfilling)
NAD + Reduced flavin <=> NADH + 2 H+ + Flavin (rxn16505; gapfilling)
2 H2O + Fumonisin B1 => 2 H+ + 2 tricarballylate + Aminopentol (rxn16519; gapfilling)
3 S-Adenosyl-L-methionine + Tricetin <=> 3 S-Adenosyl-homocysteine + 3 H+ + 3',4',5'-O-Trimethyltricetin (rxn16523; gapfilling)
H2O + (S)-Piperidine-2-carboxamide => NH3 + L-Pipecolate (rxn16524; gapfilling)
threo-3-Hydroxy-D-aspartate => NH3 + Oxaloacetate (rxn16527; gapfilling)
(R)-3-Hydroxyacyl-CoA <=> H2O + trans-2-Enoyl-CoA (rxn16544; gapfilling)
9(S)-HPOD <=> H2O + Colneleate (rxn16545; gapfilling)
D-5-Monosubstituted hydantoin <=> L-5-Monosubstituted hydantoin (rxn16550; gapfilling)
threo-3-Hydroxy-D-aspartate <=> Glycine + Glyoxalate (rxn16563; gapfilling)
D-erythro-3-Hydroxyaspartate <=> Glycine + Glyoxalate (rxn16564; gapfilling)
H2O + trans-Permethrin <=> H+ + (3-Phenoxyphenyl)methanol + (1S,3R)-3-(2,2-Dichloroethenyl)-2,2-dimethylcyclopropanecarboxylate (rxn16572; gapfilling)
ATP + Hygromycin B => ADP + H+ + 4-O-Phosphohygromycin B (rxn16577; gapfilling)
S-Adenosyl-L-methionine + Demethylmenaquinol => S-Adenosyl-homocysteine + H+ + Menaquinol (rxn16584; gapfilling)
S-Adenosyl-L-methionine + 2-Methoxy-6-all-trans-polyprenyl-1,4-benzoquinol => S-Adenosyl-homocysteine + H+ + 6-Methoxy-3-methyl-2-all-trans-polyprenyl-1,4-benzoquinol (rxn16585; gapfilling)
CMP-KDO + kdo2-lipid iva => CMP + H+ + alpha-Kdo-(2->8)-alpha-Kdo-(2->4)-alpha-Kdo-(2->6)-lipid IVA (rxn16607; gapfilling)
1,1'-Dihydroxy-1,1',2,2'-tetrahydrolycopene <=> H2O + Rhodopin (rxn16632; gapfilling)
H+ + Pyrrole-2-carboxylate => CO2 + Pyrrole (rxn16636; gapfilling)
H2O + Pyrrole-2-carboxylate => H2CO3 + Pyrrole (rxn16637; gapfilling)
NADP + Raucaffrinoline <=> NADPH + H+ + Perakine (rxn16647; gapfilling)
O2 + Prosolanapyrone II => H2O2 + Prosolanapyrone III (rxn16648; gapfilling)
NADPH + O2 + H+ + Pentalenene => H2O + NADP + Pentalen-13-ol (rxn16653; gapfilling)
NADPH + O2 + 2 H+ + 1-Hydroxy-2-naphthoate => H2O + NADP + CO2 + 1,2-Naphthalenediol (rxn16659; gapfilling)
2 S-Adenosyl-L-methionine + dTDP-3-amino-3,6-dideoxy-alpha-D-galactopyranose => 2 S-Adenosyl-homocysteine + 2 H+ + dTDP-3-dimethylamino-3,6-dideoxy-alpha-D-galactopyranose (rxn16662; gapfilling)
S-Adenosyl-L-methionine + Mycinamicin VI <=> S-Adenosyl-homocysteine + H+ + Mycinamicin III (rxn16663; gapfilling)
H2O + Retinyl ester <=> Fatty acid + 13-cis-Retinol (rxn16667; gapfilling)
H2O + 8-Oxo-dGTP => PPi + 8-Oxo-dGMP (rxn16673; gapfilling)
H2O + 2-Hydroxy-dATP => PPi + H+ + 2-Hydroxy-dAMP (rxn16674; gapfilling)
NADPH + O2 + H+ + 9beta-Pimara-7,15-diene => H2O + NADP + 9beta-Pimara-7,15-dien-19-ol (rxn16703; gapfilling)
NADPH + O2 + H+ + Taxusin => H2O + NADP + 7beta-Hydroxytaxusin (rxn16709; gapfilling)
S-Adenosyl-L-methionine + 3-Methoxy-4',5-dihydroxy-trans-stilbene <=> S-Adenosyl-homocysteine + H+ + Pterostilbene (rxn16711; gapfilling)
H2O + H+ + 8-Oxoguanine => NH3 + Urate (rxn16715; gapfilling)
H2O + 8-Oxo-dGDP => Phosphate + 8-Oxo-dGMP (rxn16716; gapfilling)
H2O + P1,P6-Bis(5'-adenosyl)hexaphosphate => 2 ATP + 2 H+ (rxn16718; gapfilling)
H2O + P1,P6-Bis(5'-adenosyl)hexaphosphate <=> AMP + 2 H+ + Adenosine 5'-pentaphosphate (rxn16719; gapfilling)
H2O + Bis(5'-adenosyl) pentaphosphate => AMP + 2 H+ + Adenosine tetraphosphate (rxn16720; gapfilling)
NADP + (S)-Benzoin <=> NADPH + H+ + Benzil (rxn16772; gapfilling)
NADP + (R)-Benzoin <=> NADPH + H+ + Benzil (rxn16773; gapfilling)
Phosphate + 4-O-beta-D-Mannopyranosyl-D-glucopyranose => D-Glucose + D-Mannose1-phosphate (rxn16786; gapfilling)
Phosphate + 4-O-beta-D-Mannopyranosyl-D-glucopyranose => beta-D-Glucose + D-Mannose1-phosphate (rxn16787; gapfilling)
Phosphate + 4-O-beta-D-Mannopyranosyl-D-glucopyranose => D-Mannose1-phosphate + alpha-D-Glucose (rxn16788; gapfilling)
H2O + H+ + (Z)-3-Ureidoacrylate peracid => CO2 + NH3 + (Z)-3-Peroxyaminoacrylate (rxn16795; gapfilling)
H+ + Ethylmalonyl-CoA => CO2 + Butyryl-CoA (rxn16805; gapfilling)
H2O + (2Z,4Z)-2-Hydroxyhexa-2,4-dienoate => 4-Hydroxy-2-oxohexanoate (rxn16807; gapfilling)
NADP + L-threo-7,8-Dihydrobiopterin <=> NADPH + H+ + Sepiapterin (rxn16835; gapfilling)
2 NADP + L-threo-Tetrahydrobiopterin <=> 2 NADPH + 2 H+ + 6-Pyruvoyltetrahydropterin (rxn16836; gapfilling)
H2O + 1-Methyladenosine <=> 1-Methyladenine + RIBOSE (rxn16848; gapfilling)
NADP + dTDP-6-deoxy-L-talose <=> NADPH + H+ + dTDP-4-oxo-L-rhamnose (rxn16855; gapfilling)
NAD + 3b-hydroxy-D5-steroids <=> NADH + H+ + 3-oxo-D5-steroids (rxn16856; gapfilling)
16alpha-Hydroxysteroid + NAD-P-OR-NOP <=> H+ + 16-Oxosteroid + NADH-P-OR-NOP (rxn16857; gapfilling)
17alpha,20alpha-Dihydroxypregn-4-en-3-one + NAD-P-OR-NOP <=> H+ + 17alpha-Hydroxyprogesterone + NADH-P-OR-NOP (rxn16858; gapfilling)
NAD + 3-alpha-hydroxy-5-beta-androstane-17-one <=> NADH + H+ + 5beta-Androstane-3,17-dione (rxn16859; gapfilling)
NADP + 7-Beta-Hydroxysteroids <=> NADPH + H+ + 7-Oxosteroids (rxn16864; gapfilling)
Androsterone + NAD-P-OR-NOP <=> H+ + Androstanedione + NADH-P-OR-NOP (rxn16865; gapfilling)
NAD + (S)-3-hydroxytetradecanoyl-CoA <=> NADH + H+ + 3-Oxotetradecanoyl-CoA (rxn16868; gapfilling)
15(S)-HETE + NAD-P-OR-NOP <=> H+ + 15-OxoETE + NADH-P-OR-NOP (rxn16870; gapfilling)
2 NADP + TETRA-H-BIOPTERIN <=> 2 NADPH + 2 H+ + Biopterin (rxn16871; gapfilling)
GDP-D-rhamnose + NAD-P-OR-NOP <=> H+ + GDP-4-dehydro-D-rhamnose + NADH-P-OR-NOP (rxn16882; gapfilling)
NADP + Lactaldehydes <=> NADPH + H+ + 2-Oxopropanal (rxn16883; gapfilling)
1,5-Anhydro-D-mannitol + NAD-P-OR-NOP <=> H+ + 1,5-Anhydro-D-fructose + NADH-P-OR-NOP (rxn16885; gapfilling)
Testosterone + NAD-P-OR-NOP <=> H+ + Androstenedione + NADH-P-OR-NOP (rxn16891; gapfilling)
NAD + Androstan-3alpha,17beta-diol <=> NADH + H+ + 17-BETA-HYDROXYANDROSTAN-3-ONE (rxn16892; gapfilling)
(R)-Pantolactone + Acceptor <=> 2-Dehydropantolactone + Donor-H2 (rxn16993; gapfilling)
2R-hydroxy-carboxylates + Acceptor <=> H+ + 2-Oxo-carboxylates + Donor-H2 (rxn16996; gapfilling)
2 GSH + H+ + A-LIPID-HYDROPEROXIDE <=> 2 H2O + Oxidized glutathione + Lipids (rxn17047; gapfilling)
O2 + 3-Hydroxy-2-methylpyridine-5-carboxylate + NADH-P-OR-NOP <=> 2-(Acetamidomethylene)succinate + NAD-P-OR-NOP (rxn17067; gapfilling)
O2 + H+ + Flavaprenin + NADH-P-OR-NOP <=> H2O + Leachianone G + NAD-P-OR-NOP (rxn17068; gapfilling)
2 O2 + 2 H+ + 5-Epiaristolochene + 2 NADH-P-OR-NOP <=> 2 H2O + Capsidiol + 2 NAD-P-OR-NOP (rxn17076; gapfilling)
NADPH + O2 + H+ + Oxosteroids <=> H2O + NADP + Steroid-Esters (rxn17085; gapfilling)
O2 + H+ + 4,4-Dimethyl-5alpha-cholest-7-en-3beta-ol + NADH-P-OR-NOP <=> H2O + 4beta-Hydroxymethyl-4alpha-methyl-5alpha-cholest-7-en-3beta-ol + NAD-P-OR-NOP (rxn17094; gapfilling)
O2 + 2 H+ + Sarpagan-17-ol + NADH-P-OR-NOP <=> H2O + Sarpagine + NAD-P-OR-NOP (rxn17103; gapfilling)
O2 + H+ + Phenylacetone + NADH-P-OR-NOP <=> H2O + benzylacetate + NAD-P-OR-NOP (rxn17108; gapfilling)
NADPH + O2 + H+ + (24R)-24-hydroxycholesterol => H2O + NADP + (24R)-cholest-5-ene-3-beta,7-alpha,24-triol (rxn17114; gapfilling)
O2 + 4-Anisic acid + Donor-H2 <=> H2O + Formaldehyde + 4-Hydroxybenzoate + Acceptor (rxn17130; gapfilling)
2 O2 + Latia luciferin + Donor-H2 <=> H2O + CO2 + Formate + H+ + Oxidized Latia luciferin + hn + Acceptor (rxn17132; gapfilling)
NADPH + O2 + 3 H+ + 7-O-Methylluteone <=> H2O + NADP + Dihydrofurano-Derivatives (rxn17141; gapfilling)
O2 + Thiophene-2-carbonyl-CoA + Donor-H2 <=> H2O + H+ + 5-Hydroxythiophene-2-carbonyl-CoA + Acceptor (rxn17142; gapfilling)
O2 + Taxa-4,11-diene + Donor-H2 <=> H2O + Taxa-4(20),11(12)-dien-5alpha-ol + Acceptor (rxn17143; gapfilling)
H2O + CDP-4-dehydro-3,6-dideoxy-D-glucose + NAD-P-OR-NOP <=> H+ + CDP-4-dehydro-6-deoxy-D-glucose + NADH-P-OR-NOP (rxn17146; gapfilling)
NADPH + 2 Oxidized-ferredoxins => NADP + H+ + 2 Reduced-ferredoxins (rxn17196; gapfilling)
Formate + Oxidized-cytochromes-c553 <=> CO2 + H+ + Reduced-cytochromes-c553 (rxn17203; gapfilling)
4-Methylcyclohexa-3,5-diene-1,2-cis-diol-1-carboxylic acid + NAD-P-OR-NOP <=> CO2 + 4-Methylcatechol + NADH-P-OR-NOP (rxn17222; gapfilling)